Relations of Homo sapiens CFL1P1 in Comparative Toxicogenomics Database, through Pathway Commons

CFL1P1 is affected by 15-acetyldeoxynivalenol [PMID 23792671]; Lactic Acid [PMID 30851411]; bisphenol A [PMID 31601247]; cisplatin [PMID 27392435]; perfluorooctane-1-sulfonic acid [PMID 36864359]; sunitinib [PMID 31533062]; valproic acid [PMID 29154799].